RHEA:52948: deoxycholate + UDP-alpha-D-glucuronate = deoxycholoyl-24-O-(beta-D-glucuronate) + UDP

Left side:
- deoxycholate: CHEBI:23614; formula C24H39O4, charge -1; SMILES C[C@H](CCC(=O)[O-])[C@H]1CC[C@H]2[C@@H]3CC[C@@H]4C[C@H](O)CC[C@]4(C)[C@H]3C[C@H](O)[C@]12C
- UDP-alpha-D-glucuronate [UDP-α-D-glucuronate(3−)]: CHEBI:58052; formula C15H19N2O18P2, charge -3; SMILES O=C([O-])[C@H]1O[C@H](OP(=O)([O-])OP(=O)([O-])OC[C@H]2O[C@@H](n3ccc(=O)[nH]c3=O)[C@H](O)[C@@H]2O)[C@H](O)[C@@H](O)[C@@H]1O
Right side:
- deoxycholoyl-24-O-(beta-D-glucuronate) [deoxycholic acid 24-O-(β-D-glucuronide)(1−)]: CHEBI:136901; formula C30H47O10, charge -1; SMILES C[C@H](CCC(=O)O[C@@H]1O[C@H](C(=O)[O-])[C@@H](O)[C@H](O)[C@H]1O)[C@H]1CC[C@H]2[C@@H]3CC[C@@H]4C[C@H](O)CC[C@]4(C)[C@H]3C[C@H](O)[C@]12C
- UDP [UDP(3−)]: CHEBI:58223; formula C9H11N2O12P2, charge -3; SMILES O=c1ccn([C@@H]2O[C@H](COP(=O)([O-])OP(=O)([O-])[O-])[C@@H](O)[C@H]2O)c(=O)[nH]1
Reaction SMILES (left to right): [H][C@]12CC[C@]3([H])[C@]([H])(C[C@H](O)[C@@]4(C)[C@@]3([H])CC[C@]4([H])[C@H](C)CCC(=O)[O-])[C@@]1(C)CC[C@@H](O)C2.O=C1C=CN([C@@H]2O[C@H](COP(=O)([O-])OP(=O)([O-])O[C@H]3O[C@H](C(=O)[O-])[C@@H](O)[C@H](O)[C@H]3O)[C@@H](O)[C@H]2O)C(=O)N1>>[H][C@]12CC[C@]3([H])[C@]([H])(C[C@H](O)[C@@]4(C)[C@@]3([H])CC[C@]4([H])[C@H](C)CCC(=O)O[C@@H]3O[C@H](C(=O)[O-])[C@@H](O)[C@H](O)[C@H]3O)[C@@]1(C)CC[C@@H](O)C2.O=C1C=CN([C@@H]2O[C@H](COP(=O)([O-])OP(=O)([O-])[O-])[C@@H](O)[C@H]2O)C(=O)N1
Status: approved, chemically balanced.
Gene Ontology function: GO:0015020 glucuronosyltransferase activity
Specific form of: alcohol glucuronate acceptor + UDP-alpha-D-glucuronate = a beta-D-glucuronoside + UDP + H(+) (RHEA:63692)

Enzymes curated in Swiss-Prot (7 proteins, 3 organisms):
- Homo sapiens (Human): UGT2A1, UDP-glucuronosyltransferase 2A1 (P0DTE4; physiological direction left-to-right; experimental; PMID:23756265); UGT2A2, UDP-glucuronosyltransferase 2A2 (P0DTE5; physiological direction left-to-right; experimental; PMID:23756265); UGT1A3, UDP-glucuronosyltransferase 1A3 (P35503; physiological direction left-to-right; experimental; PMID:23756265)
- Mus musculus (Mouse): Ugt2a2, UDP-glucuronosyltransferase 2A2 (Q6PDD0; physiological direction left-to-right; by similarity); Ugt2a1, UDP-glucuronosyltransferase 2A1 (Q80X89; physiological direction left-to-right; by similarity)
- Rattus norvegicus (Rat): Ugt2a1, UDP-glucuronosyltransferase 2A1 (P36510; physiological direction left-to-right; by similarity); Ugt1a3, UDP-glucuronosyltransferase 1A3 (Q64637; physiological direction left-to-right; by similarity)

Literature: PMID:23756265
